FBF1 (Fas (TNFRSF6) binding factor 1)
Signalling relations curated in SPIKE. Organism: Homo sapiens.

Interacts with: TRIM29 (Y2H) [PMID 16189514]; ACCS (Y2H) [PMID 16189514]; CCDC85B (Y2H) [PMID 16189514]; TRIM27 (Y2H) [PMID 16189514]; IFT20 (Y2H) [PMID 16189514]; GCC1 (Y2H) [PMID 16189514]; TUBGCP4 (Y2H) [PMID 16189514, 19060904]; TCEA2 (Y2H) [PMID 16169070]; TRAF2 (Y2H) [PMID 16189514]; RHOXF2 (Y2H) [PMID 16189514]; HIF1AN (Y2H) [PMID 16189514]; CALCOCO2 (Y2H) [PMID 16189514]